CIITA: pathway-derived functional interactions
Reactome functional interaction network. Organism: Homo sapiens.

- CIITA is acted on by [expression control] ATF1, BATF, BCL11A, CREB1, CTCF, EBF1, EP300, IRF4, MAFK, MEF2A, MEF2C, NFKB1, PAX5, POU2F2, SPI1, STAT1, USF1, YY1.